Caption: Proposed models for the regulation of innate immunity during the development of zebrafish. Sensing of commensals through the TLR/MyD88/NF-κB signaling pathway in newly hatched zebrafish primes neutrophils and induces several genes encoding proinflammatory (IL-1β and TNF-α) and antiviral (interferons) mediators, which increase the resistance of larvae to viral infection. Although the promoters of genes encoding antimicrobial effectors (lysozyme and defensin), which do not have the potential to cause tissue damage, are constitutively active at high levels during development, the induction of proinflammatory genes requires the methylation and acetylation histone H3 to their promoters. This regulatory mechanism prevents the pathologies associated with excessive inflammation in early developmental stages but allows the activation of innate immunity after hatching. K4me3, trimethylated lysine 4 of H3; K9ac, acetylated lysine 9 of H3; MAMP, microbe-associated molecular patterns.
Paper: Regulation of immunity and disease resistance by commensal microbes and chromatin modifications during zebrafish development. Jorge Galindo-Villegas, et al. Proc Natl Acad Sci U S A. 2012 Sep 25;109(39):E2605-E2614. PMC3465450, F1
Pathway figure: Proposed models for the regulation of innate immunity during the development of zebrafish
